Organism: Pseudomonas aeruginosa PAO1
Source: PAMDB

Proteins:
Betaine aldehyde dehydrogenase (betB, PA5373); Choline dehydrogenase (betA, PA5372)

Metabolites:
Water; NADH; NAD+; Hydrogen ion; Choline; glycine betaine; Betaine aldehyde

Pathway: choline degradation I (CHOLINE-BETAINE-ANA-PWY)